Organism: Mus musculus

Receptors in cell-cell communication lists:
1. Sema4f (Semaphorin-4F): listed by Baccin 2020, OmniPath ligrecextra; most lists have ligand and receptor the other way round; membrane ligand; curators' verdict: not expressed; PMID 9856463
2. Kdr (Vascular endothelial growth factor receptor 2): listed by OmniPath ligrecextra; stimulation

Ligand: Nrp2
Protein name: Neuropilin-2